CRAMP1 (Crm, cramped-like (Drosophila))
Signalling relations curated in SPIKE. Organism: Homo sapiens.

Interacts with: RASA4 (Y2H) [PMID 16169070]; SLC25A20 (Y2H) [PMID 16169070]; XRCC6 (Y2H) [PMID 16169070]